Causal activity model. Organism: Mus musculus.

1. activity of Fkrp [PMID 23591631]
   is causally upstream of or within neuromuscular process [PMID 23591631]
2. activity of Fkrp [PMID 23591631]
   is causally upstream of or within in utero embryonic development [PMID 23591631]
3. activity of Fkrp [PMID 23591631]
   is causally upstream of or within brain development [PMID 23591631]
4. activity of Fkrp [PMID 23591631]
   is causally upstream of or within step 5 (glycoprotein biosynthetic process) [PMID 23591631]
5. glycoprotein biosynthetic process
6. activity of Fkrp [PMID 23591631]
   is causally upstream of or within camera-type eye development [PMID 23591631]
7. activity of Fkrp [PMID 23591631]
   is causally upstream of or within muscle cell differentiation [PMID 23591631]
8. activity of Fkrp [PMID 23591631]
   is causally upstream of or within gene expression [PMID 23591631]

Gene products: Fkrp

Model: Fkrp mouse PMID:23591631